Isca2 (MGI:MGI:1921566)
Organism: Mus musculus
Type: Gene Ontology causal activity model

Other statements:
- Isca2 (located in mitochondrion) [high throughput direct assay: PMID 18614015]